Caption: In this model, PsrA represses PA0506 (fadE) which allows acyl-CoA to be available for the PQS biosynthesis pathway. Long chain fatty acids (LCFA) relieve this repression. When PsrA is mutated, the expression of PA0506 is greatly elevated and excess PA0506 will rapidly convert acyl-CoA to enoyl-CoA. This apparently causes a shortage of the octanoyl-CoA needed for PQS synthesis and therefore PQS production greatly decreases.
Paper: PsrA controls the synthesis of the Pseudomonas aeruginosa quinolone signal via repression of the FadE homolog, PA0506. Greg Wells, et al. PLoS One. 2017;12(12):e0189331. PMC5722320, F6
Pathway figure: PsrA controls the synthesis of the Pseudomonas aeruginosa quinolone signal via repression of the FadE homolog, PA0506
